NiaR regulon
Lactobacillus plantarum WCFS1, RegPrecise 3

Biological process: NAD biosynthesis
Effector: Niacin
Regulator family: NiaR
Regulator locus tag: lp_2770
Regulog: NiaR - Lactobacillaceae
Regulator type: Transcription factor
Regulation mode: repressor
Size: 2 genes in 2 operons
Method: comparative genomics reconstruction; positions are relative to the first gene's start codon

Regulated operons:
Operon niaR
  Site: TTTAGATGTCTTGACACCTATG at -121 (score 5.8)
  niaR (lp_2770): NAD biosynthesis transcription regulator, HTH_11 family
Operon pncB
  Site: CATAGGTGTCAAGACATCTAAA at -46 (score 5.8)
  pncB (lp_2771): Nicotinate phosphoribosyltransferase (EC 2.4.2.11)
